Subunit: NLGN3
Organism: Homo sapiens

Complexes listed under this subunit:
1. NLGN3 x2 [PDB; PDB:8gs3]